cob(II)yrinate a,c diamide-[corrinoid adenosyltransferase] (cpd42762) in ModelSEED biochemistry

Formed in:
- Cob(II)yrinate diamide + apo-[corrinoid adenosyltransferase] <=> cob(II)yrinate a,c diamide-[corrinoid adenosyltransferase] (rxn54162)
Consumed in:
- Reduced electron-transferring flavoprotein + 2 cob(II)yrinate a,c diamide-[corrinoid adenosyltransferase] <=> 3 H+ + oxidized [electron-transfer flavoprotein] + 2 cob(I)yrinate a,c diamide-[corrinoid adenosyltransferase] (rxn54163)